Candidate Homo sapiens genes, from OCR of the figure and alias matching: GRB2, SRC, GAB1, CSK
Candidate Mus musculus genes, from OCR of the figure and alias matching: Grb2, ras, Src, Gab1, Csk

Caption: The roles of src homology region 2 domain-containing phosphatase 2 (Shp2) in the Ras-Raf-MEK-ERK pathway. Shp2 is a GRB2 scaffolding protein that anchors it to tyrosine kinase receptors []. Additionally, Shp2 dephosphorylates Sprouty family proteins to release sequestered GRB2 molecules [,]. It also dephosphorylates Ras docking sites of RASA, a Ras GTPase activating protein (Ras-GAP) that accelerates the hydrolysis of Ras bound GTP [,]. This allows more active Ras-GTP molecules to accumulate instead of being converted to inactive Ras-GDP. After being recruited by Gab1, Shp2 can also dephosphorylate the binding sites of Paxillin and the Csk binding protein/phosphoprotein associated with glycosphingolipid-enriched microdomains (Cbp/PAG). This prevents the docking of C-terminal Src kinase (Csk) on Src family kinases (SFKs) and inhibits its activity by phosphorylating Tyr527 [,,,]. When active, SFKs initiate a signaling pathway through phospholipase C γ (PLCγ), diacylglycerol (DAG) and calcium. This results in the recruitment of the Ras guanine nucleotide exchange factor RasGRP1, directing it to the Golgi to activate intracellular Ras molecules [,].
Paper: Progress on Ras/MAPK Signaling Research and Targeting in Blood and Solid Cancers. Martha Dillon, et al. Cancers (Basel). 2021 Oct;13(20):5059. PMC8534156, F3
Pathway figure: Progress on Ras/MAPK Signaling Research and Targeting in Blood and Solid Cancers
